Signaling Mechanisms for Chemotaxis
Signaling Mechanisms for Chemotaxis. Yu Wang, et al. Dev Growth Differ. ;53(4):495-502. PMC3098469, F1

During chemotaxis, cAMP stimulates intracellular signaling through the cAR1 receptor and coupled heterotrimeric G-proteins (G). These signaling pathways control actin polymerization as well as the assembly and activity of myosin II. In the PtdIns(3,4,5)P3 (PIP3) pathway, the amount and localization of PIP3 are regulated by PI3Ks and PTEN. This signaling cascade participates in crosstalk with the Ras GTPase-TORC2 pathway by interacting with PI3K-Ras GTPase and activating PKBs. In the Ras GTPase-TORC2 pathway, PKBs generate a negative feedback loop by phosphorylating and inactivating the Sca1 complex (Sca1C). Soluble guanlyl cyclase (sGC) also modulates actin polymerization and myosin II. PLA2A generates a yet-to-be-determined arachidonic acid-related lipid (AARL) as a second messenger. Tsu: Tsunami, PDK: phosphoinositide dependent kinase, GbpC: cGMP binding prrotein C, MHCK: myosin heavy chain kinase, MLCK: myosin light chain kinase.
